Wnt signaling pathway
The crosstalk of Wnt/β-catenin signaling and p53 in acute kidney injury and chronic kidney disease. Wen-Hua Ming, et al. Kidney Res Clin Pract. 2024 Nov;43(6). PMC11615452, F1

In the absence of Wnt ligands, the classical signaling pathway is off. At that time, β-catenin is phosphorylated at Ser45, Ser33, Ser37, and Thr41 by a destruction complex consisting of axin, GSK3β, Dvl, APC, and CK1. And then phosphorylated β-catenin is ubiquitylated by β-TrCP and degraded by the proteasome. When Wnt ligands are present and activated, they bind to coreceptors consisting of FZD protein and LRP5 or LRP6 on the cell surface, recruiting Dvl which induces dissociation of the destruction complex, and in turn results in intracellular accumulation of β-catenin. The accumulated β-catenin enters the nucleus and binds to TCF/LEF, thereby promoting target gene transcription. In the Wnt/PCP signaling pathway, Wnt ligands bind to frizzled receptors or their coreceptors (such as ROR-frizzled) which then recruit and activate Dvl proteins, which mediate Rho activation through Daam1. Activation of Rho in turn activates ROCK. Dvl also mediates Rac activation and then activates JNK. In addition, Daam1 can also mediate actin polymerization through the actin-binding protein Profilin. In the Wnt/Ca2+ pathway, Wnt ligands mediate G protein activation upon binding to frizzled receptors, which then recruit to activate Dvl, thereby activating the acid diesterase PDE. PKG can block the release of Ca2+, while PDE can increase the release of Ca2+ by inhibiting PKG. In addition, Dvl and G proteins can also activate PLC, which can activate IP3. The activation of IP3 induces the release of Ca2+ from the cell, thereby leading to an increase in Ca2+ levels. Ca2+ flux induced by these two pathways can activate second messengers such as PKC, CamKII, or CaN. Among them, CamKII activates TAK-NLK signaling and then antagonizes classical Wnt/β-catenin signaling through competing TCF. Activated CaN dephosphorylates NFAT, which then enters the nucleus and increases the transcription of its target genes. PKC can also engage in the Wnt/PCP pathway by activating the small GTPase Cdc42.APC, adenomatous polyposis coli; β-TrCP, β-transducin repeat-containing protein; CamKII, calmodulin-dependent kinase II; CBP, cyclic adenosine monophosphate response-element binding protein; CK1, casein kinase 1; Daam1, dishevelled-associated activator of morphogenesis 1; Dvl, dishevelled; FZD, frizzled protein; GSK3β, glycogen synthase kinase 3β; IP, inositol triphosphate; JNK, c-Jun N-terminal kinase; LEF, lymphoid enhancer binding factor; LRP, lipoprotein receptor protein; NFAT, nuclear factor of activated T-cells; NLK, nemo-like kinase; PCP, planar cell polarity; PDE, phosphodiesterase; PKC, protein kinase C; PKG, cGMP-dependent protein kinase; PLC, phospholipase C; Rac, Ras-related C3 botulinum toxin substrate; ROCK, Rho-associated protein kinase; TAK, TGFβ-activated kinase; TCF, T-cell factor

Automatic matches of the figure's words to Homo sapiens gene names (unchecked): APC, DAAM1, CTNNB1, RHO, CDC42, CCND1, NLK
